4alpha-hydroxymethyl-5alpha-cholest-7-en-3beta-ol + 2 Fe(II)-[cytochrome b5] + O2 + 2 H(+) = 4alpha-formyl-5alpha-cholest-7-en-3beta-ol + 2 Fe(III)-[cytochrome b5] + 2 H2O
Rhea reaction RHEA:62760

Left side:
- 4alpha-hydroxymethyl-5alpha-cholest-7-en-3beta-ol [4α-hydroxymethyl-5α-cholest-7-en-3β-ol]: CHEBI:145941; formula C28H48O2, charge 0; SMILES CC(C)CCC[C@@H](C)[C@H]1CC[C@H]2C3=CC[C@H]4[C@H](CO)[C@@H](O)CC[C@]4(C)[C@H]3CC[C@]12C
- O2 [dioxygen]: CHEBI:15379; formula O2, charge 0; SMILES O=O
- 2 x Fe(II)-[cytochrome b5]: GENERIC:10438; reactive part Fe(2+) (CHEBI:29033)
- 2 x H(+) [hydron]: CHEBI:15378; formula H, charge 1; SMILES [H+]
Right side:
- 4alpha-formyl-5alpha-cholest-7-en-3beta-ol [4α-formyl-5α-cholest-7-en-3β-ol]: CHEBI:145942; formula C28H46O2, charge 0; SMILES CC(C)CCC[C@@H](C)[C@H]1CC[C@H]2C3=CC[C@H]4[C@H](C=O)[C@@H](O)CC[C@]4(C)C3CC[C@]12C
- 2 x Fe(III)-[cytochrome b5]: GENERIC:10439; reactive part Fe(3+) (CHEBI:29034)
- 2 x H2O [water]: CHEBI:15377; formula H2O, charge 0; SMILES O
Reaction SMILES (left to right): [H][C@@]12CC[C@]([H])([C@H](C)CCCC(C)C)[C@@]1(C)CC[C@@]1([H])/C2=C\C[C@@]2([H])[C@H](CO)[C@@H](O)CC[C@]12C.[Fe+2].[Fe+2].O=O.[H+].[H+]>>[H][C@@]12CC[C@]([H])([C@H](C)CCCC(C)C)[C@@]1(C)CCC1/C2=C\C[C@@]2([H])[C@H](C=O)[C@@H](O)CC[C@]12C.[Fe+3].[Fe+3].[H]O[H].[H]O[H]
Status: approved, chemically balanced.
Comment: RHEA:62760 part of RHEA:62768

Literature: PMID:4398294
